Possible Homo sapiens genes, matched automatically to the figure's text: RGS6, ATM, BAX, DRAM1

Caption: Schematic illustrating the G protein-independent role of RGS6 in doxorubicin-induced apoptosis and antiproliferative signaling in the breast. a RGS6 is induced by doxorubicin (Dox) treatment and functions as a critical upstream mediator of reactive oxygen species (ROS)-dependent activation of the ataxia telangiectasia-mutated (ATM)-p53-apoptotic pathway in both mouse embryonic fibroblasts and breast cancer cells. Whether the RGS6-dependent upregulation of p53 in response to Dox induces autophagy by DNA-damage regulated autophagy modulator 1 (DRAM1) is unknown. b RGS6 is also a multifunctional tumor suppressor that simultaneously inhibits cell cycle progression and pro-growth signal downstream of human epidermal growth factor receptor 2 (HER2) and the estrogen receptor (ER). In addition, RGS6 functions as a scaffold protein to promote Tip60-mediated DNA (cytosine-5)-methyltransferase 1 (DNMT1) acetylation leading to its degradation and preventing DNMT1 silencing of pro-apoptotic genes. This represents an essential role of RGS6 in preventing reticular activating system (Ras)-induced oncogenesis. R7BP R7 family-binding protein, DMAP1 DNA methyltransferase1 associated protein 1, Met methylation, Ub ubiquitin, Ac acetylation, ERE estrogen response element. Image adapted from references (, , )
Paper: RGS6 as a Novel Therapeutic Target in CNS Diseases and Cancer. Katelin E. Ahlers, et al. AAPS J. 2016 May;18(3):560-572. PMC5256616, F6
Pathway figure: Schematic illustrating the G protein-independent role of RGS6 in doxorubicin-induced apoptosis and antiproliferative signaling in the breast
